Organism: Alkaliphilus metalliredigens (strain QYMF)

Member: Fructose-1,6-bisphosphatase class 3, gene fbp (Amet_0977), UniProt A6TLX6, EC 3.1.3.11
  beta-D-fructose 1,6-bisphosphate + H2O = beta-D-fructose 6-phosphate + phosphate [RHEA:11064]
  Cofactors: Mn(2+)
  Evidence for the pathway: by sequence model
Member: Glucose-6-phosphate isomerase, gene pgi (Amet_1375), UniProt A6TN07, EC 5.3.1.9
  alpha-D-glucose 6-phosphate = beta-D-fructose 6-phosphate [RHEA:11816]
  Location: Cytoplasm
  Evidence for the pathway: by sequence model
Member: Triosephosphate isomerase, gene tpiA (Amet_3578), UniProt A6TU32, EC 5.3.1.1
  D-glyceraldehyde 3-phosphate = dihydroxyacetone phosphate [RHEA:18585]
  Location: Cytoplasm
  Function: Involved in the gluconeogenesis. Catalyzes stereospecifically the conversion of dihydroxyacetone phosphate (DHAP) to D-glyceraldehyde-3-phosphate (G3P).
  Evidence for the pathway: by sequence model

Pathway: gluconeogenesis (carbohydrate biosynthesis) in Alkaliphilus metalliredigens (strain QYMF).
